Relations of Homo sapiens BTN2A3P in Comparative Toxicogenomics Database, through Pathway Commons
Pathway Commons computed the links between genes from records about chemicals. Many just mean that two genes share a chemical or a treatment in the cited papers.

BTN2A3P is affected by 2-palmitoylglycerol [PMID 37199045]; CGP 52608 [PMID 28238834]; N,N-diethyl-m-toluamide [PMID 28991164]; acrylamide [PMID 32763439]; aristolochic acid A [PMID 33212167]; fipronil [PMID 28991164]; leflunomide [PMID 28988120].
BTN2A3P is in a complex with RORA.